RHEA:75119: all-trans-13,14-dihydroretinal + NAD(+) + H2O = all-trans-13,14-dihydroretinoate + NADH + 2 H(+)

Left side:
- all-trans-13,14-dihydroretinal: CHEBI:194182; formula C20H30O, charge 0; SMILES CC1=C(/C=C/C(C)=C/C=C/C(C)CC=O)C(C)(C)CCC1
- NAD(+) [NAD(1−)]: CHEBI:57540; formula C21H26N7O14P2, charge -1; SMILES NC(=O)c1ccc[n+]([C@@H]2O[C@H](COP(=O)([O-])OP(=O)([O-])OC[C@H]3O[C@@H](n4cnc5c(N)ncnc54)[C@H](O)[C@@H]3O)[C@@H](O)[C@H]2O)c1
- H2O [water]: CHEBI:15377; formula H2O, charge 0; SMILES O
Right side:
- all-trans-13,14-dihydroretinoate: CHEBI:194183; formula C20H29O2, charge -1; SMILES CC1=C(/C=C/C(C)=C/C=C/C(C)CC(=O)[O-])C(C)(C)CCC1
- NADH [NADH(2−)]: CHEBI:57945; formula C21H27N7O14P2, charge -2; SMILES NC(=O)C1=CN([C@@H]2O[C@H](COP(=O)([O-])OP(=O)([O-])OC[C@H]3O[C@@H](n4cnc5c(N)ncnc54)[C@H](O)[C@@H]3O)[C@@H](O)[C@H]2O)C=CC1
- 2 x H(+) [hydron]: CHEBI:15378; formula H, charge 1; SMILES [H+]
Reaction SMILES (left to right): CC1=C(/C=C/C(C)=C/C=C/C(C)CC=O)C(C)(C)CCC1.NC(=O)C1=CC=C[N+]([C@@H]2O[C@H](COP(=O)([O-])OP(=O)([O-])OC[C@H]3O[C@@H](N4C=NC5=C4N=CN=C5N)[C@H](O)[C@@H]3O)[C@@H](O)[C@H]2O)=C1.[H]O[H]>>CC1=C(/C=C/C(C)=C/C=C/C(C)CC(=O)[O-])C(C)(C)CCC1.NC(=O)C1=CN([C@@H]2O[C@H](COP(=O)([O-])OP(=O)([O-])OC[C@H]3O[C@@H](N4C=NC5=C4N=CN=C5N)[C@H](O)[C@@H]3O)[C@@H](O)[C@H]2O)C=CC1.[H+].[H+]
Status: approved, chemically balanced.
Gene Ontology function: GO:0004029 aldehyde dehydrogenase (NAD+) activity
Specific form of: an aldehyde + NAD(+) + H2O = a carboxylate + NADH + 2 H(+) (RHEA:16185)

Enzymes curated in Swiss-Prot (8 proteins, 5 organisms):
- Mus musculus (Mouse): Aldh1a2, Retinal dehydrogenase 2 (Q62148; physiological direction left-to-right; experimental; PMID:15911617); Aldh1a3, Retinaldehyde dehydrogenase 3 (Q9JHW9; physiological direction left-to-right; experimental; PMID:15911617)
- Gallus gallus (Chicken): ALDH1A2, Retinal dehydrogenase 2 (O93344; physiological direction left-to-right; by similarity)
- Homo sapiens (Human): ALDH1A2, Retinal dehydrogenase 2 (O94788; physiological direction left-to-right; by similarity); ALDH1A3, Retinaldehyde dehydrogenase 3 (P47895; physiological direction left-to-right; by similarity)
- Rattus norvegicus (Rat): Aldh1a2, Retinal dehydrogenase 2 (Q63639; physiological direction left-to-right; by similarity); Aldh1a3, Retinaldehyde dehydrogenase 3 (Q8K4D8; physiological direction left-to-right; by similarity)
- Taeniopygia guttata (Zebra finch) (Poephila guttata): ALDH1A2, Retinal dehydrogenase 2 (Q9I8W8; physiological direction left-to-right; by similarity)

Literature: PMID:15911617
